Network: GF-RTK-PI3K signaling pathway
KEGG network element N01656, Homo sapiens
Type: Reference

## Definition
GF -> RTK -> PI3K -> PIP3 -> AKT

## Steps
Step 1: GF (EGF, TGFA, EREG, AREG, NRG1, NRG2, NRG3, NRG4, FGF1, FGF2, FGF3, FGF4, FGF17, FGF6, FGF7, FGF8, FGF9, FGF10, FGF16, FGF5, FGF18, FGF20, FGF22, FGF19, FGF21, FGF23, NGF, BDNF, NTF3, NTF4, INS, IGF1, IGF2, PDGFA, PDGFB, PDGFC, PDGFD, CSF1, KITLG, FLT3LG, VEGFA, VEGFB, PGF, VEGFC, VEGFD, HGF, ANGPT1, ANGPT2, ANGPT4, EFNA1, EFNA2, EFNA3, EFNA4, EFNA5) activates RTK (EGFR, ERBB2, ERBB3, ERBB4, FGFR1, FGFR2, FGFR3, FGFR4, NGFR, NTRK1, NTRK2, INSR, IGF1R, PDGFRA, PDGFRB, CSF1R, KIT, FLT3, FLT1, FLT4, KDR, MET, TEK, EPHA2).
Step 2: RTK activates PI3K ((PIK3CA, PIK3CB, PIK3CD)+(PIK3R1, PIK3R2, PIK3R3)).
Step 3: PI3K leads to PIP3 (Phosphatidylinositol-3, 4, 5-trisphosphate).
Step 4: PIP3 activates AKT (AKT1, AKT2, AKT3).

## Metabolites
* Phosphatidylinositol-3,4,5-trisphosphate (C05981)

## Genes
* EGF; epidermal growth factor (GeneID 1950)
* TGFA; transforming growth factor alpha (GeneID 7039)
* EREG; epiregulin (GeneID 2069)
* AREG; amphiregulin (GeneID 374)
* NRG1; neuregulin 1 (GeneID 3084)
* NRG2; neuregulin 2 (GeneID 9542)
* NRG3; neuregulin 3 (GeneID 10718)
* NRG4; neuregulin 4 (GeneID 145957)
* FGF1; fibroblast growth factor 1 (GeneID 2246)
* FGF2; fibroblast growth factor 2 (GeneID 2247)
* FGF3; fibroblast growth factor 3 (GeneID 2248)
* FGF4; fibroblast growth factor 4 (GeneID 2249)
* FGF17; fibroblast growth factor 17 (GeneID 8822)
* FGF6; fibroblast growth factor 6 (GeneID 2251)
* FGF7; fibroblast growth factor 7 (GeneID 2252)
* FGF8; fibroblast growth factor 8 (GeneID 2253)
* FGF9; fibroblast growth factor 9 (GeneID 2254)
* FGF10; fibroblast growth factor 10 (GeneID 2255)
* FGF16; fibroblast growth factor 16 (GeneID 8823)
* FGF5; fibroblast growth factor 5 (GeneID 2250)
* FGF18; fibroblast growth factor 18 (GeneID 8817)
* FGF20; fibroblast growth factor 20 (GeneID 26281)
* FGF22; fibroblast growth factor 22 (GeneID 27006)
* FGF19; fibroblast growth factor 19 (GeneID 9965)
* FGF21; fibroblast growth factor 21 (GeneID 26291)
* FGF23; fibroblast growth factor 23 (GeneID 8074)
* NGF; nerve growth factor (GeneID 4803)
* BDNF; brain derived neurotrophic factor (GeneID 627)
* NTF3; neurotrophin 3 (GeneID 4908)
* NTF4; neurotrophin 4 (GeneID 4909)
* INS; insulin (GeneID 3630)
* IGF1; insulin like growth factor 1 (GeneID 3479)
* IGF2; insulin like growth factor 2 (GeneID 3481)
* PDGFA; platelet derived growth factor subunit A (GeneID 5154)
* PDGFB; platelet derived growth factor subunit B (GeneID 5155)
* PDGFC; platelet derived growth factor C (GeneID 56034)
* PDGFD; platelet derived growth factor D (GeneID 80310)
* CSF1; colony stimulating factor 1 (GeneID 1435)
* KITLG; KIT ligand (GeneID 4254)
* FLT3LG; fms related receptor tyrosine kinase 3 ligand (GeneID 2323)
* VEGFA; vascular endothelial growth factor A (GeneID 7422)
* VEGFB; vascular endothelial growth factor B (GeneID 7423)
* PGF; placental growth factor (GeneID 5228)
* VEGFC; vascular endothelial growth factor C (GeneID 7424)
* VEGFD; vascular endothelial growth factor D (GeneID 2277)
* HGF; hepatocyte growth factor (GeneID 3082)
* ANGPT1; angiopoietin 1 (GeneID 284)
* ANGPT2; angiopoietin 2 (GeneID 285)
* ANGPT4; angiopoietin 4 (GeneID 51378)
* EFNA1; ephrin A1 (GeneID 1942)
* EFNA2; ephrin A2 (GeneID 1943)
* EFNA3; ephrin A3 (GeneID 1944)
* EFNA4; ephrin A4 (GeneID 1945)
* EFNA5; ephrin A5 (GeneID 1946)
* EGFR; epidermal growth factor receptor (GeneID 1956)
* ERBB2; erb-b2 receptor tyrosine kinase 2 (GeneID 2064)
* ERBB3; erb-b2 receptor tyrosine kinase 3 (GeneID 2065)
* ERBB4; erb-b2 receptor tyrosine kinase 4 (GeneID 2066)
* FGFR1; fibroblast growth factor receptor 1 (GeneID 2260)
* FGFR2; fibroblast growth factor receptor 2 (GeneID 2263)
* FGFR3; fibroblast growth factor receptor 3 (GeneID 2261)
* FGFR4; fibroblast growth factor receptor 4 (GeneID 2264)
* NGFR; nerve growth factor receptor (GeneID 4804)
* NTRK1; neurotrophic receptor tyrosine kinase 1 (GeneID 4914)
* NTRK2; neurotrophic receptor tyrosine kinase 2 (GeneID 4915)
* INSR; insulin receptor (GeneID 3643)
* IGF1R; insulin like growth factor 1 receptor (GeneID 3480)
* PDGFRA; platelet derived growth factor receptor alpha (GeneID 5156)
* PDGFRB; platelet derived growth factor receptor beta (GeneID 5159)
* CSF1R; colony stimulating factor 1 receptor (GeneID 1436)
* KIT; KIT proto-oncogene, receptor tyrosine kinase (GeneID 3815)
* FLT3; fms related receptor tyrosine kinase 3 (GeneID 2322)
* FLT1; fms related receptor tyrosine kinase 1 (GeneID 2321)
* FLT4; fms related receptor tyrosine kinase 4 (GeneID 2324)
* KDR; kinase insert domain receptor (GeneID 3791)
* MET; MET proto-oncogene, receptor tyrosine kinase (GeneID 4233)
* TEK; TEK receptor tyrosine kinase (GeneID 7010)
* EPHA2; EPH receptor A2 (GeneID 1969)
* PIK3CA; phosphatidylinositol-4,5-bisphosphate 3-kinase catalytic subunit alpha (GeneID 5290)
* PIK3CB; phosphatidylinositol-4,5-bisphosphate 3-kinase catalytic subunit beta (GeneID 5291)
* PIK3CD; phosphatidylinositol-4,5-bisphosphate 3-kinase catalytic subunit delta (GeneID 5293)
* PIK3R1; phosphoinositide-3-kinase regulatory subunit 1 (GeneID 5295)
* PIK3R2; phosphoinositide-3-kinase regulatory subunit 2 (GeneID 5296)
* PIK3R3; phosphoinositide-3-kinase regulatory subunit 3 (GeneID 8503)
* AKT1; AKT serine/threonine kinase 1 (GeneID 207)
* AKT2; AKT serine/threonine kinase 2 (GeneID 208)
* AKT3; AKT serine/threonine kinase 3 (GeneID 10000)

## Network maps
* PI3K signaling (nt06530)

## Pathways
* PI3K-Akt signaling pathway (hsa04151)

## References
* Berridge MJ. Calcium signalling remodelling and disease. Biochem Soc Trans 40:297-309 (2012) doi:10.1042/BST20110766
* Buchanan CM et al. For Better or Worse: The Potential for Dose Limiting the On-Target Toxicity of PI 3-Kinase Inhibitors. Biomolecules 9:402 (2019) doi:10.3390/biom9090402
